Pathway figure: cAMP-Dependent Synaptic Plasticity at the Hippocampal Mossy Fiber Terminal
Paper: cAMP-Dependent Synaptic Plasticity at the Hippocampal Mossy Fiber Terminal. Meishar Shahoha, et al. Front Synaptic Neurosci. 2022;14:861215. PMC9013808, F3
Possible Homo sapiens genes, matched automatically to the figure's text: AKAP7, RAB3A, SYT12

Caption: cAMP cascades and cAMP-dependent synaptic plasticity in the MF synapse. (A) Cascades of activation of cAMP, PKA, and Epac2 in the MF terminal. A train of action potentials arriving at the MF synapse triggers a calcium influx through voltage-dependent calcium channels and subsequent activation of CaM that activates cAMP synthesis by AC1. AC1 acts on PKA or Epac2 to up regulate synaptic transmission (dashed green arrows between vesicles). Application of FSK activates both AC1 and AC2 and elevates cAMP. AC2 is also activated by PKC following the activation by a G-coupled protein. Application of DCG-IV, an agonist to mGluR2/3, leads to inhibition of AC1. Green arrows: activation, red arrow: inhibition, blue arrows: application of pharmacological reagents. (B) Downstream PKA cascades and their relation to synaptic plasticity. PKA activity is dependent on the anchoring protein AKAP7, and is inhibited by the negative regulator PKAα. PKA, in turn, phosphorylates multiple proteins including synapsin, rabphilin, tomosyn-1, synaptotagmin12 (Syt12) and RIM1a. Of these, deletion of synapsin and rabphilin does not impair MF synaptic plasticity. Ablation of RAB3A, although not a direct PKA target, and RIM1a abolishes MF-LTP but does not affect STP and FSK-induced potentiation (FIP). Synaptotagmin-12 KO abolishes MF-LTP and impairs FSK-induced potentiation but do not affect STP, while deletion of tomosyn-1 abolishes MF-LTP, impairs FSK-induced potentiation and also affects STP. Epac2 manipulation also abolishes LTP and impairs FSK-induced potentiation. STP- short-term potentiation, LTP- long-term potentiation, FIP- FSK-induced potentiation. Orange arrow represent PKA-independent pathway, Green arrows shades represent different pathways.
